SynGO synapse annotation of Agap3
Organism: Rattus norvegicus
Type: Gene Ontology causal activity model
Rationale: Fig.2: "AGAP3 is found at postsynaptic sites in the adult brain" - "Using antibodies targeted against either AGAP3 N terminus or C terminus, we were able to detect all three splice variants of AGAP3. AGAP3 and CRAG were both enriched in the PSDI, II, and III fractions" - "To confirm that AGAP3 is present at postsynaptic sites as shown in the subcellular fractionation blot, endogenous staining was done in Banker cultures at 21 DIV using the AGAP3 N-terminal antibody. Anti-AGAP3 signal overlapped primarily with the postsynaptic marker PSD95 rather than the presynaptic marker vGlut, suggesting that AGAP3 and CRAG have a postsynaptic localization (Fig. 2E). Specificity of AGAP3 staining was confirmed by loss of signal with transfection of shRNA#2 to knock down the expression of AGAP3 in dissociated hippocampal cultures (Fig. 2F). Together, these data suggest that AGAP3 is present at postsynaptic sites in the adult brain." [Fig.3: "AGAP3 is a component of the NMDA receptor signaling complex"] [Fig.6: "AGAP3 regulates AMPA receptor trafficking through the ArfGAP domain" - "We also looked at surface/total GluA1 levels with overexpression of WT, GTPase mutant, and ArfGAP mutant and observed similar results (data not shown). In contrast to AMPA receptor staining, we did not observe statistically significant differences in surface NMDA receptor subunit NR2A levels between all conditions (Fig. 6C). Furthermore, increases in surface GluA1 observed with loss of AGAP3 expression correlated with the increased spine density (Figs. 6A, ,77A;"] [Fig.7: "AGAP3 and Arf6 together regulate trafficking of GluA1"] [Fig.8: "AGAP3 regulates trafficking of GluA1 during chemical LTP"]. Experimental description: - "Cortical neurons from embryonic day 18 (E18) rat pups"

Annotated activities:
1. activity of Agap3 [cell fractionation, cell-based assay, confocal microscopy, immunodetection assay, qualitative western immunoblotting: PMID 23904596]
   occurs in: postsynaptic density (part of glutamatergic synapse (part of cerebral cortex)) [PMID 23904596]

Gene products: Agap3